Organism: Rhodospirillum rubrum ATCC 11170
Source: RegPrecise 3
Regulator type: Transcription factor
Size: 1 genes in 1 operons
Method: comparative genomics reconstruction; positions are relative to the first gene's start codon

Regulated operons:
Operon pdxO
  Site: AAGTGGACCCA-(13)-GGCTGGATCTT-(2)-CGCGACCACCT at -104 (score 11.1)
  pdxO (Rru_A1926): Pyridoxamine 5'-phosphate oxidase-related, FMN-binding protein

Regulon: PdxQ regulon
Biological process: Pyridoxine/pyridoxal homeostasis
Effector: Pyridoxal-5-phosphate
Regulator family: GntR/MocR
Regulator locus tag: Rru_A1925
Regulog: PdxQ - Rhodospirillales
